Organism: Homo sapiens
Source: CORUM
Cell line: nontransformed mammary epithelial MCF10-2A cells
Purification: anti bait coimmunoprecipitation; mass spectrometry studies of complexes; pull down
Reference: PMID 15182672

Subunits (3):
- ARHGEF7 (Rho guanine nucleotide exchange factor 7): Rho guanine nucleotide exchange factor 7
- GIT1 (GIT ArfGAP 1): ARF GTPase-activating protein GIT1
- SCRIB (scribble planar cell polarity protein): Protein scribble homolog

Complex: SCRIB-GIT1-ARHGEF7 complex
Yeast two-hybrid analysis showed that beta-PIX directly interacts with hScrib and hScrib PDZ domains. GIT1 had no affinity for Scrib but, as expected, directly bound to beta-PIX. The data highlight the important role of hScrib in the retention of beta-PIX at the plasma membrane upon membrane depolarization.
Functions: plasma membrane; exocytosis; chemical synaptic transmission; establishment or maintenance of epithelial cell apical/basal polarity
